Compound: Cyanocobalamin
KEGG compound C02823
Also called: Cyanocob(III)alamin; Dicopac; Vitamin B12 complex

Properties
Formula: C63H88CoN14O14P
Exact mass: 1354.5674
Mol weight: 1355.36

Reactions
Cyanide ion + Cob(I)alamin + NADP+ <=> Cyanocobalamin + NADPH (R02999, EC 1.16.1.6)

Pathways
Porphyrin metabolism (map00860)
Metabolic pathways (map01100)
Vitamin digestion and absorption (map04977)
Cobalamin transport and metabolism (map04980)

Networks
Cobalamin transport and metabolism (nt06538)

Comment
Same as: D00166

Cross-references
CAS: 68-19-9
PubChem: 5771
ChEBI: 17439
KNApSAcK: C00001534
NIKKAJI: J203.514F
